Curated chemical-gene interactions, Comparative Toxicogenomics Database
Organism: Rattus norvegicus

Effects on cell and tissue processes:
- the compound results in decreased developmental process involved in reproduction (PMID 29228316)
- the compound results in decreased germ cell development, in Testis (PMID 24496639)
- the compound results in decreased germ cell development, in Seminiferous Tubules, Germ Cells (PMID 29228316)
- the compound results in increased negative regulation of male gonad development, in Testis (PMID 29228316)
- the compound results in decreased seminiferous tubule development, in Seminiferous Tubules, Germ Cells (PMID 29228316)
- the compound results in decreased Sertoli cell development, in Sertoli Cells (PMID 29228316)
- the compound results in decreased Sertoli cell proliferation, in Sertoli Cells (PMID 29228316)

Compound: Ganciclovir (MeSH D015774)
